Transcriptome Analysis of Ullrich Congenital Muscular Dystrophy Fibroblasts Reveals a Disease Extracellular Matrix Signature and Key Molecular Regulators
Transcriptome Analysis of Ullrich Congenital Muscular Dystrophy Fibroblasts Reveals a Disease Extracellular Matrix Signature and Key Molecular Regulators. Sonia Paco, et al. PLoS One. 2015;10(12):e0145107. PMC4686057, Fig 1

This network represents Pearson correlations (R >0.8, p-value<0.005) computed considering expression values of genes of interest according to the microarray data and using Cytoscape tool. We selected those genes on the ECM-receptor interaction KEGG pathway and COL6A genes. Continuous lines represent positive correlations and discontinuous lines negative ones. Those correlations that are significant in patients´cells only are represented in black lines. Orange lines represent those correlations that are present in both patients and control cells but are of different sign (positive or negative) whereas those that have the same sign are represented by lilac lines. Red lines around gene symbols represent significantly over-expressed genes and green lines those that were under-expressed in patients´ fibroblasts relative to control fibroblasts.

Candidate Homo sapiens genes, from OCR of the figure and alias matching: LAMB3, ITGA7, LAMB1, ITGA1, CD44, LAMC2, LAMA3, COL6A3, ITGA10, COL4A5, COL1A2, COL4A3, COL4A1, COL4A4, COL5A2, COL4A2, THBS1, COL5A1, THBS2, COL11A1, COL6A2, ITGA11, COL3A1, CD47, THBS3, COL6A6, COL1A1, ITGA2, COL4A6, ITGA3, COL6A1
